Abciximab (USAN/INN)
KEGG drug D02778
Also called: Abciximab (genetical recombination) (JAN); Reopro (TN)

## Properties
- Formula: C2109H3243N553O674S15
- Exact mass: 47580.2300
- Mol weight: 47609.62
- Type: Monoclonal antibody

## Efficacy
- Platelet aggregation inhibitor, Glycoprotein IIb/IIIa receptor antagonist

## Targets
- ITGA2B/ITGB3

## Pathways of the targets
- Platelet activation (hsa04611)
- Hematopoietic cell lineage (hsa04640)

## Class
- Blood modifier agent
- DG01950  Antithrombotic agent
- DG01712  Antiplatelet agent
- DG01811  Fibrinogen receptor antagonist

## Classification
- Anatomical Therapeutic Chemical (ATC) classification > B BLOOD AND BLOOD FORMING ORGANS > B01 ANTITHROMBOTIC AGENTS > B01A ANTITHROMBOTIC AGENTS > B01AC Platelet aggregation inhibitors excl. heparin > B01AC13 Abciximab
- Drug groups > Blood modifier agent > DG01950  Antithrombotic agent > DG01712  Antiplatelet agent
- Drug groups > Blood modifier agent > DG01811  Fibrinogen receptor antagonist
- Target-based classification of drugs > Cell surface molecules and ligands > Cell adhesion molecules: other families > Integrins > ITGA2B/ITGB3

## Comment
- ATC code: B01AC13

## Cross-references
- CAS: 143653-53-6
- PubChem: 17396936
- NIKKAJI: J2.137.234J
